Aspartyl-tRNA synthetase (aspS, b1866, UniProt P21889); also called Aspartate--tRNA ligase, AspRS

Organism: Escherichia coli K-12 MG1655
EC: 6.1.1.12
Location: Cytoplasm
General function: Involved in nucleotide binding
Specific function: ATP + L-aspartate + tRNA(Asp) = AMP + diphosphate + L-aspartyl-tRNA(Asp)

Reactions
L-Aspartic acid + Adenosine triphosphate + tRNA(Asp) <=> Adenosine monophosphate + L-Aspartyl-tRNA(Asp) + Pyrophosphate
tRNA(Asp) + L-Aspartic acid + Adenosine triphosphate <=> L-Aspartyl-tRNA(Asp) + Pyrophosphate + Adenosine monophosphate
L-Aspartic acid + Adenosine triphosphate + Hydrogen ion + tRNA(Asp) => Pyrophosphate + Adenosine monophosphate + L-aspartyl-tRNA(Asp)
Adenosine triphosphate + L-Aspartic acid + tRNA(Asp) => Adenosine monophosphate + Pyrophosphate + L-aspartyl-tRNA(Asp)

Metabolites
Adenosine monophosphate; Adenosine triphosphate; Hydrogen ion; L-Aspartic acid; Pyrophosphate

Gene Ontology
Component: cell part; cytoplasm; intracellular part
Function: adenyl nucleotide binding; adenyl ribonucleotide binding; aminoacyl-tRNA ligase activity; aspartate-tRNA ligase activity; ATP binding; binding; catalytic activity; ligase activity; ligase activity, forming aminoacyl-tRNA and related compounds; ligase activity, forming carbon-oxygen bonds; nucleic acid binding; nucleoside binding; nucleotide binding; purine nucleoside binding
Process: aspartyl-tRNA aminoacylation; biosynthetic process; cellular macromolecule biosynthetic process; cellular macromolecule metabolic process; macromolecule biosynthetic process; macromolecule metabolic process; metabolic process; ncRNA metabolic process; RNA metabolic process; translation; tRNA aminoacylation; tRNA aminoacylation for protein translation; tRNA metabolic process

References
PMID 9278503, PMID 10562565, PMID 2129559, PMID 16738553, PMID 9097040, PMID 10873442, PMID 1944398, PMID 1885548